# Pip5k1b (Phosphatidylinositol 4-phosphate 5-kinase type-1 beta, P70181), Mus musculus

Lipid metabolism enzyme curated in SwissLipids (SLP:000000549). Curated reactions: 7.

1. 1-octadecanoyl-2-(5Z,8Z,11Z,14Z-eicosatetraenoyl)-sn-glycero-3-phospho-1D-myo-inositol-4-phosphate + ATP => ADP + 1-octadecanoyl-2-(5Z,8Z,11Z,14Z-eicosatetraenoyl)-sn-glycero-3-phospho-1D-myo-inositol-4,5-bisphosphate + H+ (RHEA:40364)
2. 1-octadecanoyl-2-(9Z-octadecenoyl)-sn-glycero-3-phospho-1D-myo-inositol-4-phosphate + ATP => ADP + 1-octadecanoyl-2-(9Z-octadecenoyl)-sn-glycero-3-phospho-1D-myo-inositol-4,5-bisphosphate + H+ (RHEA:40368)
3. 1-octadecanoyl-2-(5Z,8Z,11Z,14Z-eicosatetraenoyl)-sn-glycero-3-phospho-1D-myo-inositol + ATP => ADP + 1-octadecanoyl-2-(5Z,8Z,11Z,14Z-eicosatetraenoyl)-sn-glycero-3-phospho-1D-myo-inositol-5-phosphate + H+ (RHEA:40376)
4. ATP + 1-octadecanoyl-2-(9Z-octadecenoyl)-sn-glycero-3-phospho-1D-myo-inositol => ADP + H+ + 1-octadecanoyl-2-(9Z-octadecenoyl)-sn-glycero-3-phospho-1D-myo-inositol-5-phosphate (RHEA:40380)
5. 1-octadecanoyl-2-(9Z,12Z-octadecadienoyl)-sn-glycero-3-phospho-1D-myo-inositol + ATP => H+ + ADP + 1-octadecanoyl-2-(9Z,12Z-octadecadienoyl)-sn-glycero-3-phospho-1D-myo-inositol-5-phosphate (RHEA:40384)
6. 1,2-di-(9Z,12Z-octadecadienoyl)-sn-glycero-3-phospho-1D-myo-inositol + ATP => 1,2-di-(9Z,12Z-octadecadienoyl)-sn-glycero-3-phospho-1D-myo-inositol-5-phosphate + H+ + ADP (RHEA:40388)
7. 1,2-diacyl-sn-glycero-3-phospho-1D-myo-inositol-4-phosphate + ATP => H+ + ADP + 1,2-diacyl-sn-glycero-3-phospho-1D-myo-inositol-4,5-bisphosphate (RHEA:14426)